Ritodrine
organism not stated, Comparative Toxicogenomics Database, MeSH D012312

Interactions in context:
- [ICI 118551 binds to and results in decreased activity of ADRB2 protein] affects the reaction [[Ritodrine binds to and results in increased activity of ADRB2 protein] which results in decreased activity of OXT protein] (PMID 17632099)
- Ritodrine binds to and results in increased activity of ADRB2 protein (PMID 17632099)
- [Ritodrine binds to and results in increased activity of ADRB2 protein] which results in decreased activity of OXT protein (PMID 17632099)
